# A0A0J9YTV4
Organism: Mus musculus

Ligands in cell-cell communication lists:
Apob (Apolipoprotein B-100): listed by OmniPath ligrecextra; PMID 32196115
Cd14 (Monocyte differentiation antigen CD14): listed by OmniPath ligrecextra; PMID 32196115, 23350913
Cd36 (Platelet glycoprotein 4): listed by OmniPath ligrecextra; PMID 20037584
Irak4 (Interleukin-1 receptor-associated kinase 4): listed by OmniPath ligrecextra; PMID 32196115
Sbp (Prostatic spermine-binding protein): listed by OmniPath ligrecextra; PMID 20802527